# methane,NADH:oxygen oxidoreductase (hydroxylating)
KEGG reaction R01142

Equation:
Methane + Oxygen + NADH + H+ <=> Methanol + NAD+ + H2O

Compounds:
H2O (C00001, H2O)
NAD+ (C00003, C21H28N7O14P2)
NADH (C00004, C21H29N7O14P2)
Oxygen (C00007, O2)
H+ (C00080, H)
Methanol (C00132, CH4O)
Methane (C01438, CH4)

Substrate-product pairs:
NAD+ / NADH (RC00001)
Methanol / Methane (RC00173)

Pathways:
Methane metabolism (map00680)
Metabolic pathways (map01100)
Microbial metabolism in diverse environments (map01120)
Carbon metabolism (map01200)
Degradation of aromatic compounds (map01220)

Modules:
Methane oxidation, methanotroph, methane => formaldehyde (M00174)

Enzymes:
methane monooxygenase (soluble) (EC 1.14.13.25)

Orthologs:
methane monooxygenase component A alpha chain (mmoX, K16157)
methane monooxygenase component A beta chain (mmoY, K16158)
methane monooxygenase component A gamma chain (mmoZ, K16159)
methane monooxygenase regulatory protein B (mmoB, K16160)
methane monooxygenase component C (mmoC, K16161)
methane monooxygenase component D (mmoD, K16162)

Comment:
NADPH (see R01143)

Cross-references:
RHEA: 13640
